Curated chemical-gene interactions, Comparative Toxicogenomics Database
Organism: Acanthopagrus schlegelii

The compound results in increased expression of mRNA:
- HSC70, HSP70 (PMID 16780970)

Compound: Hexachlorobenzene (MeSH D006581)
